MBNL2 (muscleblind-like 2 (Drosophila))
Signalling relations curated in SPIKE. Organism: Homo sapiens.

Upstream: MIR372 inhibits (-) MBNL2. Luciferase activity assay [Li 2009, PMID 19229866]
Upstream: MIR302D inhibits (-) MBNL2. Luciferase activity assay [Li 2009, PMID 19229866]